Cell cycle progression protein 1 (gene CCPG1, UniProt Q9ULG6, HMDBP08326, locus 15q21.1); also called Cell cycle progression restoration protein 8

Organism: Homo sapiens
Location: Single-pass type II membrane protein; Cytoplasmic granule membrane
General function: Replication, recombination and repair
Specific function: Acts as an assembly platform for Rho protein signaling complexes. Limits guanine nucleotide exchange activity of MCF2L toward RHOA, which results in an inhibition of both its transcriptional activation ability and its transforming activity. Does not inhibit activity of MCF2L toward CDC42, or activity of MCF2 toward either RHOA or CDC42. May be involved in cell cycle regulation

Associated metabolites:
Guanosine triphosphate; Guanosine diphosphate; Guanosine monophosphate

References:
PMID 14702039, PMID 15489334, PMID 17081983, PMID 12168954, PMID 10574462, PMID 9383053